Biosynthesis of angustmycin A, angustmycin B, angustmycin C, aristeromycin and 1 more in Streptomyces angustmyceticus

Organism: Streptomyces angustmyceticus (NCBI taxon 285578)
Biosynthetic class: other ('Alkaloid')
Locus: MZ151497.1, positions 1-9218. Evidence linking the locus to the compound: Heterologous expression; Enzymatic assays
Annotation: completeness unknown, quality questionable.

Compounds
- angustmycin A: bioactivity: anti-Gram-positive, inhibitor
- angustmycin B
- angustmycin C: bioactivity: anti-Gram-positive, inhibitor
- aristeromycin: bioactivity: anti-Gram-positive, inhibitor
- arabinofuranosyladenine

Genes, in cluster order
- agmT1 (QZN83605.1; 435 aa, + strand): MFS transporter. predicted role: transport
- agmT2 (QZN83606.1; 399 aa, - strand): MFS transporter. predicted role: transport
- agmR (QZN83607.1; 290 aa, - strand): LacI family transcriptional regulator. predicted role: regulatory
- agmA (QZN83608.1; 193 aa, + strand): adenosine 5'-monophosphate phosphoribohydrolase
- agmB (QZN83609.1; 224 aa, + strand): HAD-like hydrolase
- agmC (QZN83604.1; 359 aa, + strand): D-allulose-6-phosphate pyrophosphokinase
- agmD (QZN83610.1; 239 aa, + strand): D-allulose 6-phosphate 3-epimerase
- agmE (QZN83611.1; 178 aa, + strand): adenine phosphoallulosyltransferase
- agmF (QZN83612.1; 423 aa, + strand): hydrolase. predicted role: biosynthetic, additional; domains 2-Hacid_dh_C

References: PMID 34789759, doi:10.1038/s41467-021-26928-y, doi:10.1039/d3np00051f